pou6f1 (ZFIN:ZDB-GENE-980526-530)
GO-CAM causal activity model. Organism: Danio rerio.

Annotated activities:
- pou6f1 acts causally upstream of or within atrioventricular canal morphogenesis [mutant phenotype: PMID 30444277]